TRNA-queuosine biosynthesis in Lactococcus lactis subsp. cremoris (strain MG1363)

Class: tRNA modification

Member: S-adenosylmethionine:tRNA ribosyltransferase-isomerase, gene queA (llmg_0926), UniProt A2RJR5, EC 2.4.99.17
  7-aminomethyl-7-carbaguanosine(34) in tRNA + S-adenosyl-L-methionine = epoxyqueuosine(34) in tRNA + adenine + L-methionine + 2 H(+) [RHEA:32155]
  Location: Cytoplasm
  Evidence for the pathway: by sequence model
Member: Queuine tRNA-ribosyltransferase, gene tgt (llmg_0164), UniProt A2RHN5, EC 2.4.2.29
  7-aminomethyl-7-carbaguanine + guanosine(34) in tRNA = 7-aminomethyl-7-carbaguanosine(34) in tRNA + guanine [RHEA:24104]
  Cofactors: Zn(2+)
  Evidence for the pathway: by sequence model
